APC/C (Anaphase promoting complex)
Signalling relations curated in SPIKE. Organism: Homo sapiens.
APC/C is a multi-subunit cullin-RING E3 ubiquitin ligase that regulates progression through the mitotic phase of the cell cycle and controls entry into S phase by catalysing the ubiquitylation of cyclins and other cell cycle regulatory proteins.

Complex with members: CDC23, CDC26, CDC27, ANAPC11, ANAPC5, ANAPC1, ANAPC2, ANAPC4, ANAPC7, CDC16, ANAPC10, ANAPC13, ANAPC16
Member of: APC/C-CDC20 (complex); APC/C-FZR1 (complex)
Upstream: FBXO5 inhibits (-) APC/C by physical interaction, acting on ANAPC11 [Miller 2006, PMID 16921029]
Upstream: CDH1 activates (+) APC/C by physical interaction, acting on ANAPC11 [Fang 1998, PMID 9734353]
Upstream: CDC20 activates (+) APC/C by physical interaction, acting on ANAPC11 [Fang 1998, PMID 9734353]